Target: RPL39
Organism: Homo sapiens
Identifier: P62891
Protein name: Large ribosomal subunit protein eL39

Regulation collected from pathway and interaction resources:
- Signalling regulators without a cited paper, each activates RPL39: EIF5B, EIF6 [Wang]
- Binding partners, no direction known: RPL23A [HINT, Wang; PMID 23636399, 25901680, 25957688, 27665925, 29143818, 31080011, 31160784, 32268098, 32601485, 32669547, 32680882, 32687489, 33009412, 33479117, 35674491, 36259929, 36909531, 37020024, 37410842, 37491604, 37992713, 38227611, 38383785, 38383789]; RPL26 [HINT, Wang; PMID 23636399, 25901680, 25957688, 27665925, 29143818, 31080011, 31160784, 32268098, 32601485, 32669547, 32680882, 32687489, 33009412, 33479117, 35674491, 36259929, 36909531, 37020024, 37410842, 37491604, 37992713, 38227611, 38383785, 38383789]; RPL34 [HINT, Wang; PMID 23636399, 25901680, 25957688, 27665925, 29143818, 31080011, 31160784, 32268098, 32601485, 32669547, 32680882, 32687489, 33009412, 33479117, 35674491, 36259929, 36909531, 37020024, 37410842, 37491604, 37992713, 38227611, 38383785, 38383789]; RPL37 [HINT, Wang; PMID 23636399, 25901680, 25957688, 27665925, 29143818, 31080011, 31160784, 32268098, 32601485, 32669547, 32680882, 32687489, 33009412, 33479117, 35674491, 36259929, 36909531, 37020024, 37410842, 37491604, 37992713, 38227611, 38383785]

Intercellular roles and location: ecm, extracellular, intracellular